SLC5A5
Type: protein
Organism: Homo sapiens
Identifier: Q92911
Protein name: Sodium/iodide cotransporter

Curated causal relations that act on it:
Diisodecyl phthalate (chemical) increases the expression of SLC5A5 (indirect).
  Evidence (PMID 16257484; Rattus norvegicus): DIDP, BBP and DOP stimulate NIS mRNA expression. Here, hNIS promoter construct (N3) was up-regulated 2.5-fold by DIDP, 2.6-fold by BBP and 2.4-fold by DOP in the presence of TSH. Likewise, these phthalates also enhanced rNIS endogenous mRNA expression, which increased ca. 2-fold after 48 h of treatment compared with the expression level generated by TSH only. At 72 h, mRNA content was unchanged.

TSHB (Thyrotropin subunit beta) stabilizes SLC5A5 (indirect).
  Evidence (PMID 14623893; Homo sapiens): Uptake is stimulated by TSH, the master hormone for thyroid gland regulation. TSH stimulation results, at least in part, from the cAMP-mediated increase in NIS biosynthesis. TSH not only stimulates NIS transcription and biosynthesis but is also required for modulating the NIS phosphorylation pattern, maintaining its half-life, and retaining NIS at the thyrocyte plasma membrane

bis(2-ethylhexyl) phthalate (chemical) increases the expression of SLC5A5 (indirect).
  Evidence (PMID 16257484; Rattus norvegicus): DIDP, BBP and DOP stimulate NIS mRNA expression. Here, hNIS promoter construct (N3) was up-regulated 2.5-fold by DIDP, 2.6-fold by BBP and 2.4-fold by DOP in the presence of TSH. Likewise, these phthalates also enhanced rNIS endogenous mRNA expression, which increased ca. 2-fold after 48 h of treatment compared with the expression level generated by TSH only. At 72 h, mRNA content was unchanged.

monobenzyl phthalate (chemical) increases the expression of SLC5A5 (indirect).
  Evidence (PMID 16257484; Rattus norvegicus): DIDP, BBP and DOP stimulate NIS mRNA expression. Here, hNIS promoter construct (N3) was up-regulated 2.5-fold by DIDP, 2.6-fold by BBP and 2.4-fold by DOP in the presence of TSH. Likewise, these phthalates also enhanced rNIS endogenous mRNA expression, which increased ca. 2-fold after 48 h of treatment compared with the expression level generated by TSH only. At 72 h, mRNA content was unchanged.

APEX1 (DNA repair nuclease/redox regulator APEX1) increases the expression of SLC5A5 by transcriptional regulation.
  Evidence (PMID 14630715; Homo sapiens, HeLa cell): These data demonstrate a role for APE/Ref-1 protein in the transcriptional regulation of NIS gene expression by itself and in cooperation with PAX8.

CREB1 (Cyclic AMP-responsive element-binding protein 1) increases the expression of SLC5A5 by transcriptional regulation.
  Evidence (PMID 34751390; Homo sapiens, thyroid gland): CREB recognized and bound to the promoter of SLC5A5 to facilitate its transcription.

PAX8 (Paired box protein Pax-8) increases the expression of SLC5A5 by transcriptional regulation.
  Evidence (PMID 14623893; Homo sapiens): Pax8 has an essential role in thyroid organogenesis and differentiation, being the main mediator of thyroid gene transcription, including the NIS gene.

TSHB (Thyrotropin subunit beta) increases the expression of SLC5A5 by transcriptional regulation.
  Evidence (PMID 14623893; Homo sapiens): I– uptake is stimulated by TSH, the master hormone for thyroid gland regulation. TSH stimulation results, at least in part, from the cAMP-mediated increase in NIS biosynthesis. TSH not only stimulates NIS transcription and biosynthesis but is also required for modulating the NIS phosphorylation pattern, maintaining its half-life, and retaining NIS at the thyrocyte plasma membrane

BRAF (Serine/threonine-protein kinase B-raf) represses the expression of SLC5A5 by transcriptional regulation.
  Evidence (PMID 19861538; Homo sapiens): The BRAFV600E oncogene induces transforming growth factor beta secretion leading to sodium iodide symporter repression and increased malignancy in thyroid cancer. BRAF induces TGFβ secretion leading to NIS repression in a MEK-ERK–independent manner but cooperating with the MEK-ERK pathway to induce strong tumor invasion, two major traits acquired during PTC progression.

TGFB1 (Transforming growth factor beta-1 proprotein) represses the expression of SLC5A5 by transcriptional regulation (indirect).
  Evidence (PMID 14623893; Homo sapiens): The sodium/iodide symporter mediates the active transport of iodide in thyroid follicular cells. A number of agents regulate NIS expression; among these, TGF-β is a potent inhibitor of both iodide uptake and NIS gene expression